Glycine cleavage system H protein (gcvH, PA5214)

Organism: Pseudomonas aeruginosa PAO1
General function: Amino acid transport and metabolism
Specific function: The glycine cleavage system catalyzes the degradation of glycine. The H protein shuttles the methylamine group of glycine from the P protein to the T protein

Pathways
Glycine, serine and threonine metabolism (pae00260)

Metabolites
5,10-Methylene-THF; Ammonia; Ammonium; Carbon dioxide; Glycine; Hydrogen ion; NAD; NADH; Tetrahydrofolic acid

Gene Ontology
Component: glycine cleavage complex; intracellular membrane-bounded organelle; macromolecular complex; membrane-bounded organelle; mitochondrion; organelle; protein complex
Process: cellular amino acid and derivative metabolic process; cellular amino acid metabolic process; cellular metabolic process; glycine catabolic process; glycine decarboxylation via glycine cleavage system; glycine metabolic process; metabolic process; serine family amino acid metabolic process